OptFlux repository model iOG654: Transport
Organism: Natronomonas pharaonis
98 reactions.
The model file names no subsystems; reactions are grouped by the subsystem or pathway that their identifiers have in BiGG, VMH, KEGG or MetaCyc, so a group may be only a fragment of its pathway.

reaction | equation | compartment | EC | gene rule | PMID
R90046: Symport: (Glycine:H+) | Glycine (E) [extracellular] + H+ (pmf associated) [intracellular] ⇌ Glycine [intracellular] + H+ [intracellular] | several | - | - | -
R90045: Symport: (L-Leucine:H+) | L-Leucine (E) [extracellular] + H+ (pmf associated) [intracellular] ⇌ L-Leucine [intracellular] + H+ [intracellular] | several | - | - | -
R90048: Symport: (L-Valine:H+) | L-Valine (E) [extracellular] + H+ (pmf associated) [intracellular] ⇌ L-Valine [intracellular] + H+ [intracellular] | several | - | - | -
R90047: Symport: (L-Threonine:H+) | L-Threonine (E) [extracellular] + H+ (pmf associated) [intracellular] ⇌ L-Threonine [intracellular] + H+ [intracellular] | several | - | - | -
R90049: Symport: (Alanine:H+) | L-Alanine (E) [extracellular] + H+ (pmf associated) [intracellular] ⇌ L-Alanine [intracellular] + H+ [intracellular] | several | - | - | -
R90040: Symport: (L-Lysine:H+) | L-Lysine (E) [extracellular] + H+ (pmf associated) [intracellular] ⇌ L-Lysine [intracellular] + H+ [intracellular] | several | - | - | -
R90042: Symport: (L-Asparagine:H+) | L-Asparagine (E) [extracellular] + H+ (pmf associated) [intracellular] ⇌ L-Asparagine [intracellular] + H+ [intracellular] | several | - | - | -
R90041: Symport: (L-Phenylalanine:H+) | L-Phenylalanine (E) [extracellular] + H+ (pmf associated) [intracellular] ⇌ L-Phenylalanine [intracellular] + H+ [intracellular] | several | - | - | -
R90044: Symport: (L-Serine:H+) | L-Serine (E) [extracellular] + H+ (pmf associated) [intracellular] ⇌ L-Serine [intracellular] + H+ [intracellular] | several | - | - | -
R90043: Symport: (L-Isoleucine:H+) | L-Isoleucine (E) [extracellular] + H+ (pmf associated) [intracellular] ⇌ L-Isoleucine [intracellular] + H+ [intracellular] | several | - | - | -
R90037: Symport: (L-Glutamine:H+) | L-Glutamine (E) [extracellular] + H+ (pmf associated) [intracellular] ⇌ L-Glutamine [intracellular] + H+ [intracellular] | several | - | - | -
R90036: Symport: (L-Glutamate:H+) | L-Glutamate (E) [extracellular] + H+ (pmf associated) [intracellular] ⇌ L-Glutamate [intracellular] + H+ [intracellular] | several | - | - | -
R90035: Symport: (L-Aspartate:H+) | L-Aspartate (E) [extracellular] + H+ (pmf associated) [intracellular] ⇌ L-Aspartate [intracellular] + H+ [intracellular] | several | - | - | -
R90039: Symport: (L-Histidine:H+) | L-Histidine (E) [extracellular] + H+ (pmf associated) [intracellular] ⇌ L-Histidine [intracellular] + H+ [intracellular] | several | - | - | -
R90038: Symport: (Tryptophan:H+) | L-Tryptophan (E) [extracellular] + H+ (pmf associated) [intracellular] ⇌ L-Tryptophan [intracellular] + H+ [intracellular] | several | - | - | -
R90033: Symport: (L-Methionine:H+) | L-Methionine (E) [extracellular] + H+ (pmf associated) [intracellular] ⇌ L-Methionine [intracellular] + H+ [intracellular] | several | - | - | -
R90032: Symport: (L-Tyrosine:H+) | L-Tyrosine (E) [extracellular] + H+ (pmf associated) [intracellular] ⇌ L-Tyrosine [intracellular] + H+ [intracellular] | several | - | - | -
R90031: Symport: (L-Arginine:H+) | L-Arginine (E) [extracellular] + H+ (pmf associated) [intracellular] → L-Arginine [intracellular] + H+ [intracellular] | several | - | - | -
R90030: Symport: (L-Cysteine:H+) | L-Cysteine (E) [extracellular] + H+ (pmf associated) [intracellular] ⇌ L-Cysteine [intracellular] + H+ [intracellular] | several | - | - | -
R90059: ABC-T: (Cobalt) | Cobalt (E) [extracellular] + ATP [intracellular] + H2O [intracellular] → Cobalt [intracellular] + ADP [intracellular] + Orthophosphate [intracellular] + H+ [intracellular] | several | - | - | -
R90058: Symport: (Biotin:H+) | Biotin (E) [extracellular] + H+ (pmf associated) [intracellular] → Biotin [intracellular] + H+ [intracellular] | several | - | - | -
R90057: ABC-T: (Thiamin) | Thiamin (E) [extracellular] + ATP [intracellular] + H2O [intracellular] → Thiamin [intracellular] + ADP [intracellular] + Orthophosphate [intracellular] + H+ [intracellular] | several | - | - | -
R90056: Symport: (Folate:H+) | Folate (E) [extracellular] + H+ (pmf associated) [intracellular] → Folate [intracellular] + H+ [intracellular] | several | - | - | -
R90055: ABC-T: (Sulfate) | Sulfate (E) [extracellular] + ATP [intracellular] + H2O [intracellular] → Sulfate [intracellular] + ADP [intracellular] + Orthophosphate [intracellular] + H+ [intracellular] | several | - | - | -
R90054: Symport: (Orthophosphate:H+) | Orthophosphate (E) [extracellular] + H+ (pmf associated) [intracellular] → Orthophosphate [intracellular] + H+ [intracellular] | several | - | - | -
R90053: ABC-T: Orthophosphate | Orthophosphate (E) [extracellular] + ATP [intracellular] + H2O [intracellular] → ADP [intracellular] + H+ [intracellular] + 2 Orthophosphate [intracellular] | several | - | - | -
R90052: Symport: (Nitrate: H+) | Nitrate (E) [extracellular] + H+ (pmf associated) [intracellular] → Nitrate [intracellular] + H+ [intracellular] | several | - | - | -
R90050: ABC-T: Iron | Iron (E) [extracellular] + H2O [intracellular] + ATP [intracellular] → Iron [intracellular] + ADP [intracellular] + H+ [intracellular] + Orthophosphate [intracellular] | several | - | - | -
R90081: Symport: (Thymidine:H+) | Thymidine (E) [extracellular] + H+ (pmf associated) [intracellular] ⇌ Thymidine [intracellular] + H+ [intracellular] | several | - | - | -
R90082: Symport: (Cytidine:H+) | Cytidine (E) [extracellular] + H+ (pmf associated) [intracellular] ⇌ Cytidine [intracellular] + H+ [intracellular] | several | - | - | -
R90083: Symport: (Guanosine:H+) | Guanosine (E) [extracellular] + H+ (pmf associated) [intracellular] ⇌ Guanosine [intracellular] + H+ [intracellular] | several | - | - | -
R90084: Symport: (Deoxyadenosine:H+) | Deoxyadenosine (E) [extracellular] + H+ (pmf associated) [intracellular] ⇌ Deoxyadenosine [intracellular] + H+ [intracellular] | several | - | - | -
R90085: Symport: (Deoxyuridine:H+) | Deoxyuridine (E) [extracellular] + H+ (pmf associated) [intracellular] ⇌ Deoxyuridine [intracellular] + H+ [intracellular] | several | - | - | -
R90086: Symport: (Deoxycytidine:H+) | Deoxycytidine (E) [extracellular] + H+ (pmf associated) [intracellular] ⇌ Deoxycytidine [intracellular] + H+ [intracellular] | several | - | - | -
R90087: Symport: (Deoxyguanosine:H+) | Deoxyguanosine (E) [extracellular] + H+ (pmf associated) [intracellular] ⇌ Deoxyguanosine [intracellular] + H+ [intracellular] | several | - | - | -
R90088: ABC-T: (Adenosine-GDP-Cobinamide) | Adenosine-GDP-Cobinamide (E) [extracellular] + ATP [intracellular] + H2O [intracellular] → Adenosine-GDP-cobinamide [intracellular] + ADP [intracellular] + Orthophosphate [intracellular] + H+ [intracellular] | several | - | - | -
R90089: ABC-T: (D-Glucose) | D-Glucose (E) [extracellular] + ATP [intracellular] + H2O [intracellular] → D-Glucose [intracellular] + ADP [intracellular] + H+ [intracellular] + Orthophosphate [intracellular] | several | - | - | -
R90080: Symport: (Adenosine:H+) | Adenosine (E) [extracellular] + H+ (pmf associated) [intracellular] ⇌ Adenosine [intracellular] + H+ [intracellular] | several | - | - | -
R90072: Diffusion: (Oxygen) | Oxygen (E) [extracellular] ⇌ Oxygen [intracellular] | several | - | - | -
R90073: Diffusion: (Hydrogen) | Hydrogen (E) [extracellular] ⇌ Hydrogen [intracellular] | several | - | - | -
R90070: Diffusion: (H2O) | H2O (E) [extracellular] ⇌ H2O [intracellular] | several | - | - | -
R90071: Diffusion: (CO2) | CO2 (E) [extracellular] ⇌ CO2 [intracellular] | several | - | - | -
R90076: Symport: (Glycerol 1-P:H+) | Glycerol 1-phosphate (E) [extracellular] + H+ (pmf associated) [intracellular] ⇌ Glycerol 1-phosphate [intracellular] + H+ [intracellular] | several | - | - | -
R90074: Reversible-T: (Ammonia) | NH3 (E) [extracellular] ⇌ NH3 [intracellular] | several | - | - | -
R90075: ABC-T: (D-Ribose) | D-Ribose (E) [extracellular] + ATP [intracellular] + H2O [intracellular] → D-Ribose [intracellular] + ADP [intracellular] + Orthophosphate [intracellular] + H+ [intracellular] | several | - | - | -
R90078: Antiport: (Oxalate:Formate) | Oxalate (E) [extracellular] + Formate [intracellular] → Oxalate [intracellular] + Formate (E) [extracellular] | several | - | - | -
R90098: ABC-T: (Glycerol) | Glycerol (E) [extracellular] + ATP [intracellular] + H2O [intracellular] → Glycerol [intracellular] + ADP [intracellular] + Orthophosphate [intracellular] + H+ [intracellular] | several | - | - | -
R90097: Diffusion: (Formate) | Formate [intracellular] → Formate (E) [extracellular] | several | - | - | -
R90094: ABC-T: (D-Galactose) | D-Galactose (E) [extracellular] + ATP [intracellular] + H2O [intracellular] → D-Galactose [intracellular] + ADP [intracellular] + H+ [intracellular] + Orthophosphate [intracellular] | several | - | - | -
R90095: Symport: (Acetate:H+) | Acetate (E) [extracellular] + H+ (pmf associated) [intracellular] ⇌ Acetate [intracellular] + H+ [intracellular] | several | - | - | -
R90093: ABC-T: (Cobamide Coenzyme) | Cobamide coenzyme (E) [extracellular] + ATP [intracellular] + H2O [intracellular] → Cobamide coenzyme [intracellular] + ADP [intracellular] + H+ [intracellular] + Orthophosphate [intracellular] | several | - | - | -
R90107: Symport: (Proline:Na+) | L-Proline (E) [extracellular] + H+ (pmf associated) [intracellular] ⇌ L-Proline [intracellular] + H+ [intracellular] | several | - | - | -
R90105: ABC-T: (Copper) | ATP [intracellular] + H2O [intracellular] + Copper (E) [extracellular] → ADP [intracellular] + Orthophosphate [intracellular] + H+ [intracellular] + Copper [intracellular] | several | - | - | -
R90104: ABC-T: (Arsenite) | Arsenite (E) [extracellular] + ATP [intracellular] + H2O [intracellular] → Arsenite [intracellular] + ADP [intracellular] + Orthophosphate [intracellular] + H+ [intracellular] | several | - | - | -
R90103: ABC-T: (Vit B12) | Vitamin B12 (E) [extracellular] + ATP [intracellular] + H2O [intracellular] → Vitamin B12 [intracellular] + ADP [intracellular] + Orthophosphate [intracellular] + H+ [intracellular] | several | - | - | -
R90102: ABC-T: (3-Phospho-glycerate) | 3-Phospho-D-Glycerate (E) [extracellular] + ATP [intracellular] + H2O [intracellular] → 3-Phospho-D-glycerate [intracellular] + ADP [intracellular] + Orthophosphate [intracellular] + H+ [intracellular] | several | - | - | -
R90100: Halorhodopsin: (Nitrate) | Nitrate (E) [extracellular] + Photon [intracellular] → Nitrate [intracellular] | several | - | - | -
R90109: Symport: (Pantothenate:Na+) | Pantothenate (E) [extracellular] + Sodium (pmf associated) [intracellular] → Pantothenate [intracellular] + Sodium [intracellular] | several | - | - | -
R90147: ABC-T: (Molybdenum) | Molybdenum (E) [extracellular] + ATP [intracellular] + H2O [intracellular] → Molybdenum [intracellular] + ADP [intracellular] + Orthophosphate [intracellular] + H+ [intracellular] | several | - | - | -
R90138: ABC-T: (Hexadecanoic acid) | Hexadecanoic acid (E) [extracellular] + ATP [intracellular] + H2O [intracellular] → Hexadecanoic acid [intracellular] + ADP [intracellular] + Orthophosphate [intracellular] + H+ [intracellular] | several | - | - | -
R90134: Symport: (Inosine:H+) | Inosine (E) [extracellular] + H+ (pmf associated) [intracellular] ⇌ Inosine [intracellular] + H+ [intracellular] | several | - | - | -
R90124: Symport: (L-Citrulline:H+) | L-Citrulline (E) [extracellular] + H+ (pmf associated) [intracellular] ⇌ L-Citrulline [intracellular] + H+ [intracellular] | several | - | - | -
R90125: Symport: (Succinate:H+) | Succinate (E) [extracellular] + H+ (pmf associated) [intracellular] ⇌ Succinate [intracellular] + H+ [intracellular] | several | - | - | -
R90122: Symport: (Guanine:H+) | Guanine (E) [extracellular] + H+ (pmf associated) [intracellular] ⇌ Guanine [intracellular] + H+ [intracellular] | several | - | - | -
R90123: Symport: (Hypoxanthine:H+) | Hypoxanthine (E) [extracellular] + H+ (pmf associated) [intracellular] ⇌ Hypoxanthine [intracellular] + H+ [intracellular] | several | - | - | -
R90120: ABC-T: (Manganese) | Manganese (E) [extracellular] + ATP [intracellular] + H2O [intracellular] → Manganese [intracellular] + ADP [intracellular] + Orthophosphate [intracellular] + H+ [intracellular] | several | - | - | -
R90121: Symport: (Adenine:H+) | Adenine (E) [extracellular] + H+ (pmf associated) [intracellular] ⇌ Adenine [intracellular] + H+ [intracellular] | several | - | - | -
R90112: ABC-T: (Cadmium) | Cadmium (E) [extracellular] → Cadmium [intracellular] | several | - | - | -
R90114: ABC-T: (Phosphonate) | Phosphonate (E) [extracellular] + ATP [intracellular] + H2O [intracellular] → Phosphonate [intracellular] + ADP [intracellular] + H+ [intracellular] + Orthophosphate [intracellular] | several | - | - | -
R90116: ABC-T: (Oligopeptide) | Oligopeptide (E) [extracellular] + ATP [intracellular] + H2O [intracellular] → Oligopeptide [intracellular] + ADP [intracellular] + Orthophosphate [intracellular] + H+ [intracellular] | several | - | - | -
R90117: ABC-T: (Dipeptide) | Dipeptide (E) [extracellular] + ATP [intracellular] + H2O [intracellular] → Dipeptide [intracellular] + ADP [intracellular] + Orthophosphate [intracellular] + H+ [intracellular] | several | - | - | -
R90118: ABC-T: (Ferrichrome) | Ferrichrome (E) [extracellular] + ATP [intracellular] + H2O [intracellular] → Ferrichrome [intracellular] + ADP [intracellular] + Orthophosphate [intracellular] + H+ [intracellular] | several | - | - | -
R90110: Channel: (Betaine) | Betaine (E) [extracellular] ⇌ Betaine [intracellular] | several | - | - | -
R90119: ABC-T: (Zinc) | Zinc (E) [extracellular] + ATP [intracellular] + H2O [intracellular] → Zinc [intracellular] + ADP [intracellular] + Orthophosphate [intracellular] + H+ [intracellular] | several | - | - | -
R90161: Symport: (Cytosine:H+) | Cytosine (E) [extracellular] + H+ (pmf associated) [intracellular] ⇌ Cytosine [intracellular] + H+ [intracellular] | several | - | - | -
R90160: Symport: (Thymine:H+) | Thymine (E) [extracellular] + H+ (pmf associated) [intracellular] ⇌ Thymine [intracellular] + H+ [intracellular] | several | - | - | -
R90163: Symport: (Uridine:H+) | Uridine (E) [extracellular] + H+ (pmf associated) [intracellular] ⇌ Uridine [intracellular] + H+ [intracellular] | several | - | - | -
R90162: Symport: (Uracil:H+) | Uracil (E) [extracellular] + H+ (pmf associated) [intracellular] ⇌ Uracil [intracellular] + H+ [intracellular] | several | - | - | -
R90164: Excretion: (Glycoaldehyde) | Glycolaldehyde [intracellular] → Glycolaldehyde (E) [extracellular] | several | - | - | -
R90154: pmf leak: (H+) | H+ (pmf associated) [intracellular] → H+ (E) [extracellular] | several | - | - | -
R90153: Influx Diffusion: (H+) | H+ (E) [extracellular] → H+ [intracellular] | several | - | - | -
R90151: Symport: (Malate:H+) | (S)-Malate (E) [extracellular] + H+ (pmf associated) [intracellular] ⇌ (S)-Malate [intracellular] + H+ [intracellular] | several | - | - | -
R90150: Antiport: (Malate:Lactate) | (S)-Malate (E) [extracellular] + (R)-Lactate [intracellular] ⇌ (S)-Malate [intracellular] + (R)-Lactate (E) [extracellular] | several | - | - | -
R90152: Symport: (Lactate:H+) | (R)-Lactate (E) [extracellular] + H+ (pmf associated) [intracellular] ⇌ H+ [intracellular] + (R)-Lactate [intracellular] | several | - | - | -
R90158: ABC-T: (Magnesium) | Magnesium (E) [extracellular] + ATP [intracellular] + H2O [intracellular] → Magnesium [intracellular] + ADP [intracellular] + Orthophosphate [intracellular] + H+ [intracellular] | several | - | - | -
R90157: Symport: (Citrate:H+) | Citrate (E) [extracellular] + H+ (pmf associated) [intracellular] ⇌ Citrate [intracellular] + H+ [intracellular] | several | - | - | -
R90156: Symport: (Fumarate:H+) | Fumarate (E) [extracellular] + H+ (pmf associated) [intracellular] ⇌ Fumarate [intracellular] + H+ [intracellular] | several | - | - | -
R90155: pmf leak: (Na+) | Sodium (pmf associated) [intracellular] → Sodium (E) [extracellular] | several | - | - | -
R90066: Influx Diffusion: (Na+) | Sodium (E) [extracellular] → Sodium [intracellular] | several | - | - | -
R90159: Symport: (pyruvate) | Pyruvate (E) [extracellular] + H+ (pmf associated) [intracellular] ⇌ Pyruvate [intracellular] + H+ [intracellular] | several | - | - | -
R90068: Influx: (Potassium) | Potassium (E) [extracellular] → Potassium [intracellular] | several | - | - | -
R90113: Antiport: (K+:H+) | Potassium [intracellular] + 2 H+ (pmf associated) [intracellular] → Potassium (E) [extracellular] + 2 H+ [intracellular] | several | - | - | -
R90069: Symport: (L-Ornithine:H+) | L-Ornithine (E) [extracellular] + H+ (pmf associated) [intracellular] → L-Ornithine [intracellular] + H+ [intracellular] | several | - | - | -
R90062: Antiport: (Ornithine:L-Arginine) | L-Ornithine [intracellular] + L-Arginine (E) [extracellular] → L-Ornithine (E) [extracellular] + L-Arginine [intracellular] | several | - | - | -
R90061: Excretion: (L-Ornithine) | L-Ornithine [intracellular] → L-Ornithine (E) [extracellular] | several | - | - | -
R90079: Diffusion: (Cl-) | Cl- [intracellular] → Cl- (E) [extracellular] | several | - | - | -
R90099: Halorhodopsin: (Cl-) | Cl- (E) [extracellular] + Photon [intracellular] → Cl- [intracellular] | several | - | - | -
R90108: Symport: (Cl-:H+) | Cl- (E) [extracellular] + H+ (pmf associated) [intracellular] → Cl- [intracellular] + H+ [intracellular] | several | - | - | -